Complex: PTF1-L complex (Ptf1a, Tcf3, Rbpjl)
Species: Rattus norvegicus
Database: CORUM
Description: Transcriptional activity of PTF1 complex is independent of Notch signaling, because Ptf1a occupies the NotchIC docking site on Rbpj and Rbpl. Since Rbpjl from rat was not available in the UniProt database at the time of annotation, the orthologous protein from mouse was used.
Functions: regulation of RNA biosynthetic process; regulation of transcription, DNA-templated; DNA binding; pancreas development; nucleus
Disease: Mutations in Ptf1a are associated with pancreatic and cerebellar agenesis.
Cell line: pancreas
Purification: electrophoretic mobility supershift assay
Reference: PMID 16354684

Subunits (3):
- Ptf1a (pancreas associated transcription factor 1a): Pancreas transcription factor 1 subunit alpha
- Rbpjl (recombination signal binding protein for immunoglobulin kappa J region-like): Recombining binding protein suppressor of hairless-like protein
- Tcf3 (transcription factor 3): Transcription factor E2-alpha
